Pathway figure: Ca2+-signaling pathways and HCC cell apoptosis
Paper: Targeting Ca2+ Signaling in the Initiation, Promotion and Progression of Hepatocellular Carcinoma. Eunus S. Ali, et al. Cancers (Basel). 2020 Oct;12(10):2755. PMC7600741, F3
Text mining of the figure suggests these Homo sapiens genes: STIM1, ORAI1, MCU

Caption: Ca2+-signaling pathways and HCC cell apoptosis. (A) Schematic representation of pathways involved in Ca2+-signaling in HCC cells leading to enhanced cell apoptosis. On one hand, a sustained increase in [Ca2+]cyt (e.g., from activation of Ca2+ entry) ultimately induces opening of the mitochondrial permeability pore and activation of the apoptotic pathway, while on the other hand sustained decrease in [Ca2+]cyt (e.g., from inhibition of Ca2+ entry) can lead to ER stress-induced apoptosis; (B) scheme showing in more detail the roles of [Ca2+]cyt, [Ca2+]MT, mitochondrial and ER Ca2+ transporters and channels and caspase enzymes in the apoptotic pathway activated by a sustained increase in [Ca2+]cyt. VDAC—voltage-dependent anion channel; MPTP—mitochondrial permeability transition pore.
